Dimethylallyl diphosphate biosynthesis in Geotalea daltonii (strain DSM 22248 / JCM 15807 / FRC-32) (Geobacter daltonii)

Class: Isoprenoid biosynthesis

Sub-pathway: dimethylallyl diphosphate from (2E)-4-hydroxy-3-methylbutenyl diphosphate
Step 1 of 1: 4-hydroxy-3-methylbut-2-enyl diphosphate reductase, gene ispH (Geob_2363), UniProt B9LZG4, EC 1.17.7.4
  isopentenyl diphosphate + 2 oxidized [2Fe-2S]-[ferredoxin] + H2O = (2E)-4-hydroxy-3-methylbut-2-enyl diphosphate + 2 reduced [2Fe-2S]-[ferredoxin] + 2 H(+) [RHEA:24488]
  dimethylallyl diphosphate + 2 oxidized [2Fe-2S]-[ferredoxin] + H2O = (2E)-4-hydroxy-3-methylbut-2-enyl diphosphate + 2 reduced [2Fe-2S]-[ferredoxin] + 2 H(+) [RHEA:24825]
  Cofactors: [4Fe-4S] cluster
  Evidence for the pathway: by sequence model
